One subsystem of Ankrah2021 - Genome scale metabolic model of Drosophila gut microbe Lactobacillus plantarum (BioModels MODEL2002040006), a genome-scale metabolic model of Lactiplantibacillus plantarum: 8 reactions and 3 genes.

1. 2-hydroxyhepta-2,4-diene-1,7-dioate isomerase, EC 5.3.3.-, 4.1.1.68
   2-Hydroxyhepta-2,4-dienedioate -> 2-Oxohept-3-ene-1,7-dioate  (cytoplasm)
   Genes: LpDm1_1577

2. 3HPHACOX, EC 1.14.14.9
   3 Hydroxyphenylacetic acid + NADH + O2 -> 3,4-Dihydroxyphenylacetate + H2O + NAD+  (cytoplasm)
   Genes: LpDm1_3081

3. 4HP34DHPD, EC 1.14.14.9
   4-Hydroxyphenylacetic acid + H+ + NADH + O2 -> 3,4-Dihydroxyphenylacetate + H2O + NAD+  (cytoplasm)
   Genes: LpDm1_3081

4. HPHLDH, EC 1.1.1.237
   3-(4-Hydroxyphenyl)pyruvate + H+ + NADH <-> (R)-3-(4-Hydroxyphenyl)lactate + NAD+  (cytoplasm)
   Genes: non-geneassociatedreaction

5. ILDH, EC 1.1.1.110
   2 H+ + Indolepyruvate + NADH <-> Indolelactate + NAD+  (cytoplasm)
   Genes: non-geneassociatedreaction

6. TPL, EC 4.1.99.2
   H2O + L-Tyrosine -> Ammonium + Phenol + Pyruvate  (cytoplasm)
   Genes: non-geneassociatedreaction

7. 3HOXPACMOF, EC 1.14.14.9
   3-Hydroxyphenylacetate + NADH + O2 -> 3,4-Dihydroxyphenylacetate + H2O + NAD+  (cytoplasm)

8. 4 hydroxyphenylacetate 3 monooxygenase FADH2, EC 1.14.14.9
   4-Hydroxyphenylacetate + NADH + O2 -> 3,4-Dihydroxyphenylacetate + H2O + NAD+  (cytoplasm)

Subsystem: Tyrosine metabolism